dTDP-4-amino-4,6-dideoxy-5-C-methyl-D-allose <=> dTDP-4-dimethylamino-4,6-dideoxy-5-C-methyl-D-allose
KEGG reaction R11465

## Equation
dTDP-4-amino-4,6-dideoxy-5-C-methyl-D-allose <=> dTDP-4-dimethylamino-4,6-dideoxy-5-C-methyl-D-allose

## Compounds
* dTDP-4-dimethylamino-4,6-dideoxy-5-C-methyl-D-allose (C11447, C19H33N3O14P2)
* dTDP-4-amino-4,6-dideoxy-5-C-methyl-D-allose (C11461, C17H29N3O14P2)

## Substrate-product pairs
* dTDP-4-dimethylamino-4,6-dideoxy-5-C-methyl-D-allose / dTDP-4-amino-4,6-dideoxy-5-C-methyl-D-allose (RC01515)

## Pathways
* Polyketide sugar unit biosynthesis (map00523)
* Biosynthesis of secondary metabolites (map01110)

## Enzymes
* (EC 2.1.1.-)

## Orthologs
* N-methyltransferase (sgcA5, K21327)

## Comment
* unclear reaction
* incomplete reaction
